PRNP (Homo sapiens): relations recorded in Comparative Toxicogenomics Database
Pathway Commons computed the links between genes from records about chemicals. Many just mean that two genes share a chemical or a treatment in the cited papers.

PRNP catalyses a step that precedes the step catalysed by GPX1 [PMID 8428933, 15184668, 17112476]; GPX2 [PMID 8428933, 17112476]; GSTP1 [PMID 15231573, 17112476]; GSTZ1 [PMID 1846734, 17112476]; IL1B [PMID 19697239]; MPO [PMID 17112476, 34085520]; SOD1 [PMID 17112476, 19243126]; SOD2 [PMID 17112476, 22429591].
PRNP changes the state of AKT1 [PMID 17112476, 30296409]; ALB [PMID 17112476, 23246481]; AMY1A [PMID 17112476, 32714076]; APP [PMID 17112476, 22906069, 25211009]; AS3MT [PMID 17112476, 27721063]; ATM [PMID 17112476, 30296409]; ATP5PF [PMID 15949477, 19697239]; ATP7A [PMID 17112476, 21242307]; ATP7B [PMID 17112476, 21242307]; BCL2 [PMID 17136320, 19697239]; BECN1 [PMID 17112476, 20525898]; BID [PMID 15799720, 16157298, 16647178, 17112476, 19464277, 19697239 and 2 more]; BRD4 [PMID 17112476, 24759736]; CASP3 [PMID 9989825, 10936186, 12672908, 14505808, 14753751, 15242773 and 38 more]; CASP7 [PMID 17112476, 34077701]; CASP9 [PMID 12626342, 15876423, 17112476, 20878536, 25005833, 25108166 and 3 more]; CAV1 [PMID 17112476, 21705337, 25512378]; CAVIN1 [PMID 17112476, 21705337]; CCL2 [PMID 17112476, 18303122, 26766292, 33491125]; CCL21 [PMID 17112476, 33491125]; CCL25 [PMID 17112476, 33491125]; CCL26 [PMID 17112476, 33491125]; CCL5 [PMID 17112476, 21963154]; CD59 [PMID 12361925, 17045307, 17112476]; CDH1 [PMID 17112476, 18791180].
PRNP changes the state of CDH5 [PMID 17112476, 24211779]; CDKN1A [PMID 17112476, 29486183]; CEBPB [PMID 9378980, 17112476]; CLU [PMID 17112476, 21242307]; CTNNB1 [PMID 17112476, 24211779]; CXCL1 [PMID 17112476, 33491125]; CXCL5 [PMID 17112476, 33491125]; CXCL6 [PMID 17112476, 33491125]; CXCL8 [PMID 8969274, 15337792, 17112476, 19706323, 20302854, 20457211 and 3 more]; CYCS [PMID 17112476, 20525898]; DKK4 [PMID 17112476, 33491125]; EDN1 [PMID 14623829, 17112476, 20021702]; EIF4E [PMID 9545260, 17112476]; EIF4EBP1 [PMID 9545260, 17112476]; FGF2 [PMID 8849686, 17112476]; FGFR1 [PMID 8849686, 17112476]; FN1 [PMID 15086456, 17112476]; HMGB1 [PMID 17112476, 17513788]; HMOX1 [PMID 17112476, 21552291]; HPRT1 [PMID 7508562, 17112476, 22539617]; HSPA1A [PMID 17112476, 17513788]; ICAM1 [PMID 17112476, 28214884]; IKBKG [PMID 17112476, 30296409]; IL18 [PMID 17112476, 18951874]; IL1B [PMID 17112476, 29274434].
PRNP changes the state of IL1R1 [PMID 16354686, 17112476]; IL2 [PMID 19697239, 22429591]; IL22 [PMID 17112476, 33491125]; IL6 [PMID 9378980, 10022265, 17112476, 19457452, 19706323, 24759736 and 4 more]; IL6ST [PMID 17112476, 33491125]; KEAP1 [PMID 17112476, 25742418]; LHB [PMID 17112476, 33491125]; MAP2K7 [PMID 17112476, 28939911]; MAP3K5 [PMID 17112476, 28939911]; MDM2 [PMID 17112476, 21552291]; MIF [PMID 17112476, 33491125]; MMP2 [PMID 11929863, 15531749, 17112476, 17561096, 19697239]; MMP9 [PMID 15531749, 17112476]; MTOR [PMID 17112476, 30296409]; MYD88 [PMID 16354686, 17112476]; NFE2L2 [PMID 17112476, 24866057, 29486183]; NFKB1 [PMID 9378980, 9973483, 10022265, 11961005, 17112476]; NFKBIA [PMID 17112476, 21347231]; NOS3 [PMID 17112476, 19105596]; NOTCH1 [PMID 17112476, 25108166]; PARP1 [PMID 14505808, 15228596, 15876423, 17112476, 18977016, 19557877 and 14 more]; PIK3C3 [PMID 17112476, 20525898]; PTK2 [PMID 11181820, 11329530, 12177198, 12472888, 12642403, 14505808 and 56 more]; RELA [PMID 9378980, 9973483, 10022265, 11961005, 17112476, 24759736]; SELE [PMID 17112476, 28214884].
PRNP changes the state of SIRT1 [PMID 17112476, 25512378]; SOD1 [PMID 15096637, 15620721, 17112476, 31162603]; SP1 [PMID 17112476, 19105596]; SPP1 [PMID 17112476, 33491125]; SREBF2 [PMID 17112476, 18032389]; TNF [PMID 7539275, 11726202, 17112476, 19926933, 23691207, 26766292 and 1 more]; TNFRSF1A [PMID 15550384, 17112476, 33491125]; TNFSF13B [PMID 17112476, 33491125]; TP53 [PMID 15242773, 17112476, 17136320, 19697239, 21552291, 22886373]; TRAF6 [PMID 16354686, 17112476]; VCAM1 [PMID 17112476, 28214884]; VDAC1 [PMID 17112476, 20937774, 28343033]; VDAC2 [PMID 17112476, 29229420]; VEGFA [PMID 17112476, 19910455]; XBP1 [PMID 17112476, 23885834].
PRNP controls consumption of Copper [PMID 12572668, 16640559, 19697239]; diaziquone [PMID 17112476]; diquat [PMID 17112476]; ethanol [PMID 19697239]; paraquat [PMID 17112476].
PRNP controls expression of CDKN1A [PMID 29734669]; RGN [PMID 29734669]; SLC2A1.
PRNP controls production of hydrogen peroxide [PMID 17112476]; reactive oxygen species [PMID 19697239].
PRNP has its expression controlled by EGF [PMID 24758408]; NOG [PMID 27188386].
PRNP has its state changed by ABCB6 [PMID 19697239, 21266531]; ABCC1 [PMID 12018890, 23052202, 26598702]; ABCC4 [PMID 19697239, 28885828]; ACO2 [PMID 19697239]; ADIPOQ [PMID 18931039, 19697239]; AGT [PMID 15123525, 16531806, 16940222, 17709902, 18550065, 18854758 and 11 more]; AHR [PMID 17669606, 19697239, 21753779]; AKR1B1 [PMID 19697239]; AKR7A2 [PMID 19697239, 22001351]; APEX1 [PMID 19697239, 23370007]; APP [PMID 19464278, 19697239, 21706413]; AQP7 [PMID 11972053, 32406909]; AQP9 [PMID 11972053, 15336539, 16968895, 19100828, 19341753, 23563754 and 3 more]; AR [PMID 17325745, 19697239]; AS3MT [PMID 28537708, 32406909]; ATG5 [PMID 19697239, 31926197]; ATOX1 [PMID 12482851, 12500977, 12572668, 12878182, 14519758, 14703517 and 20 more]; ATP13A2 [PMID 19697239, 22265822]; ATP7A [PMID 11350187, 12482851, 12500977, 12572668, 12878182, 14519758 and 29 more]; ATP7B [PMID 12482851, 12500977, 12572668, 12878182, 14519758, 14703517 and 23 more]; B2M [PMID 19697239, 21864514]; BCL2 [PMID 19697239, 23994555]; BECN1 [PMID 19697239, 22869613]; BMI1 [PMID 19697239, 21445297]; BRCA1 [PMID 19697239, 22192953].
PRNP has its state changed by CASP3 [PMID 16945329, 19697239]; CAT [PMID 15795063, 15855331, 16091123, 16115949, 18818525, 19014919 and 8 more]; CCL11 [PMID 12797483, 19697239]; CCL5 [PMID 12797483, 19697239]; CD28 [PMID 14607919, 19697239]; CD40LG [PMID 19697239, 22295117, 27634759]; CLDN3 [PMID 12482851, 12500977, 12572668, 12878182, 14519758, 14703517 and 20 more]; CLDN4 [PMID 12482851, 12500977, 12572668, 12878182, 14519758, 14703517 and 20 more]; CSF3 [PMID 22940758, 26598702]; CTSL [PMID 23968587, 32406909]; CYP1A1 [PMID 17477947, 17669606, 19697239, 35395335]; CYP2E1 [PMID 10498651, 18845238, 19697239, 22222162]; CYP3A4 [PMID 19697239, 21566342]; CYP3A5 [PMID 19697239, 26302866]; DDAH2 [PMID 19697239, 32135237]; DFFB [PMID 19697239, 31401084]; EGF [PMID 19697239, 35385781]; EGR1 [PMID 12517959, 19697239]; ELANE [PMID 10843967, 11919081, 19697239]; EPO [PMID 12200812, 19697239]; ESR2 [PMID 19697239, 20463317]; FN1 [PMID 17395008, 19697239]; FTH1 [PMID 18931039, 19697239]; GADD45G [PMID 19697239, 23313378]; GCLC [PMID 19697239, 32715377].
PRNP has its state changed by GCLM [PMID 19697239, 32715377]; GLRX3 [PMID 19697239]; GSTO1 [PMID 16930657, 32406909]; HBB [PMID 19697239, 29255069]; HBEGF [PMID 19193634, 19697239]; HMOX1 [PMID 12690112, 18842672, 19428335, 19697239, 23266269, 23318726]; HRAS [PMID 19697239, 22307971]; HSPD1 [PMID 19697239, 20351780]; IFNB1 [PMID 16826196, 19697239]; IGF1 [PMID 19697239, 20733350]; IL18 [PMID 19561311, 19697239]; IL1B [PMID 10802230, 11710721, 16582018, 19281832, 19428335, 19697239 and 2 more]; IL4 [PMID 19697239, 27634759]; IL5 [PMID 12797483, 19697239]; IL6 [PMID 12690112, 19697239, 19961840, 20621171, 23318726]; KHK [PMID 19158351, 19697239]; LAT2 [PMID 19697239, 32587277]; LDHA [PMID 19697239, 20133848]; LEP [PMID 11342529, 19697239]; LGALS1 [PMID 19697239, 20695460]; LGALS3 [PMID 19697239, 23994248, 34894372]; MAP2K4 [PMID 16707465, 19697239]; MFN2 [PMID 19697239, 24898700]; MIR497 [PMID 19697239, 21878650]; MT2A [PMID 16402917, 19433272, 19697239].
PRNP has its state changed by MTHFR [PMID 12482851, 12500977, 12572668, 12878182, 14519758, 14703517 and 20 more]; MYC [PMID 17628013, 19697239, 20620131]; NAMPT [PMID 19697239, 20133848]; NCF1 [PMID 19697239, 21742780]; NCF2 [PMID 19697239, 22532027]; NFE2L1 [PMID 19697239, 33838154]; NFE2L2 [PMID 19697239, 21327864, 21753779, 22192953, 22546375, 23954465 and 2 more]; NGB [PMID 19697239, 23508993]; NOX1 [PMID 19697239, 22307971]; NOX4 [PMID 19697239, 22433871, 27286880]; NR1I3 [PMID 19697239, 32428594]; NRF1 [PMID 19697239, 21401886]; ODC1 [PMID 19697239, 21523861]; PAK1 [PMID 12855698, 19697239]; PDGFA [PMID 19697239]; PDGFB [PMID 11710721, 19697239, 21251946]; PDGFRB [PMID 19697239, 29857117]; PIK3R1 [PMID 19697239, 28836394]; PINK1 [PMID 19697239, 20547144]; PNP [PMID 12928150, 19248796, 32406909]; PPARG [PMID 19697239, 22108328]; PRDX1 [PMID 19697239, 27517622]; PRDX6 [PMID 19697239, 21166495]; PRKAA1 [PMID 16380484, 17916771, 19442239, 19697239, 21145922]; PRKAA2 [PMID 19697239, 21145922].
PRNP has its state changed by PRKN [PMID 15198987, 19697239, 31926197]; PRODH [PMID 16303758, 19697239]; PTGES3 [PMID 19697239, 30204910]; PTK2 [PMID 19697239, 21652541]; PTMA [PMID 19442654, 19697239]; RAC1 [PMID 10973919, 12719791, 16150460, 17950325, 19697239]; RNF7 [PMID 17240529, 19697239]; S100A7 [PMID 18194266, 19697239]; S100B [PMID 16376947, 17103373, 19697239]; SCO1 [PMID 12482851, 12500977, 12572668, 12878182, 14519758, 14703517 and 20 more]; SCO2 [PMID 12482851, 12500977, 12572668, 12878182, 14519758, 14703517 and 21 more]; SELENBP1 [PMID 12482851, 12500977, 12572668, 12878182, 14519758, 14703517 and 20 more]; SELENOK [PMID 16962588, 19697239]; SFRP5 [PMID 19697239, 28834606]; SIRT3 [PMID 19697239, 27125970]; SLC22A6 [PMID 10903871, 11855680]; SLC22A7 [PMID 10903871, 11855680]; SLC22A8 [PMID 10903871, 11855680]; SLC22A9 [PMID 10903871, 11855680]; SLC2A1 [PMID 17064664, 26598702]; SLC31A1 [PMID 12482851, 12500977, 12572668, 12878182, 14519758, 14703517 and 21 more]; SLC31A2 [PMID 12482851, 12500977, 12572668, 12878182, 14519758, 14703517 and 20 more]; SLC8A1 [PMID 10329968, 17126907]; SLCO1B1 [PMID 16479312, 32406909]; SMIM1 [PMID 12482851, 12500977, 12572668, 12878182, 14519758, 14703517 and 20 more].
PRNP has its state changed by SNCA [PMID 15234109, 19697239, 24452053, 27424009]; SOD1 [PMID 19697239, 22129737]; SOD2 [PMID 11929863, 12031898, 12361705, 14514642, 15683720, 15855331 and 15 more]; STC1 [PMID 19697239, 25370841]; STK17A [PMID 19697239, 21489989]; TGFB1 [PMID 11710721, 14732287, 16242776, 19697239, 21251946, 22129737 and 3 more]; THPO [PMID 19697239, 20523355]; TNF [PMID 9176145, 10802230, 10843709, 10973919, 10975995, 11264281 and 18 more]; TNFSF10 [PMID 19697239, 20971099, 23711929]; TP53 [PMID 15059885, 15880691, 19697239, 34822033]; TRAP1 [PMID 16927372, 19697239]; TXN [PMID 17654042, 19697239, 20812253]; TXNRD1 [PMID 19697239, 29416738]; TYR [PMID 19697239, 20685355]; UCP2 [PMID 12858170, 19697239]; UROD [PMID 19697239, 21270338]; USP39 [PMID 19697239, 34822033]; VDAC1 [PMID 19697239, 32546528]; VDAC2 [PMID 19697239, 32546528]; VEGFA [PMID 12855698, 19697239]; XBP1 [PMID 19697239, 21138464]; XDH [PMID 19158351, 19697239].
PRNP is affected by 1,2-dihexadecanoyl-sn-glycero-3-phosphocholine [PMID 20936829]; 17beta-estradiol [PMID 22574217, 24758408, 31614463, 32145629]; 2,2',4,4'-Tetrabromodiphenyl ether [PMID 25305463]; 2,2,2-trifluoroethanol [PMID 20936829]; 2-(2-amino-3-methoxyphenyl)chromen-4-one [PMID 17387271]; 3,4-dichloroaniline [PMID 24172598]; 4,4'-sulfonyldiphenol [PMID 34186270]; Arsenic Trioxide [PMID 26598702]; Bisphenol B [PMID 34186270]; CGP 52608 [PMID 28238834]; Copper [PMID 19149680, 19597535, 20936829]; GW 1929 [PMID 29734669]; N(alpha)-methyl-L-tryptophan [PMID 31054353]; NADP [PMID 19149680]; Resveratrol [PMID 23557933]; Silver [PMID 26551752]; acrylamide [PMID 32763439]; aflatoxin B1 [PMID 22100608, 23630614, 25378103]; all-trans-retinoic acid [PMID 15498508, 20488242, 21934132, 23724009, 33167477]; arsenite(3-) [PMID 32406909]; atrazine [PMID 22378314, 25929836]; benzene [PMID 20359517]; benzo[a]pyrene [PMID 27901495]; benzo[a]pyrene diol epoxide I [PMID 26238291]; benzoates [PMID 29472718].
PRNP is affected by bisphenol A [PMID 12075121, 20678512, 25181051, 29275510, 30903817, 32145629 and 1 more]; bortezomib [PMID 20977926]; cadmium atom [PMID 35301059]; cadmium dichloride [PMID 12760830, 16148034]; caffeine [PMID 18444173]; calcitriol [PMID 16002434]; carbamazepine [PMID 25979313]; chloropicrin [PMID 26352163]; copper(II) sulfate [PMID 11994310, 19549813]; cyclosporin A [PMID 19770486, 20106945, 25562108]; cytarabine [PMID 21198554]; dichloromethane [PMID 20359517]; dioxygen [PMID 17387271, 22629407, 35883890]; diuron [PMID 24172598]; dorsomorphin [PMID 27188386]; entinostat [PMID 26272509, 27188386]; ethyl methanesulfonate [PMID 23649840]; ethylbenzene [PMID 20359517]; filipin III [PMID 11994310]; formaldehyde [PMID 23649840]; genistein [PMID 12075121, 18444173]; graphene oxide [PMID 33219560]; hydrogen peroxide [PMID 12419474]; lead(0) [PMID 28903495]; luzindole [PMID 29734669].
PRNP is affected by melatonin [PMID 29734669]; mercury dibromide [PMID 26272509, 27188386]; methotrexate [PMID 17400583]; methyl methanesulfonate [PMID 23649840]; methylmercury chloride [PMID 28001369, 29581082]; mitomycin C [PMID 12760830]; mono(2-ethylhexyl) phthalate [PMID 23360888]; naphthoquinone [PMID 23811387]; nickel atom; nickel sulfate [PMID 22714537]; nystatin [PMID 11994310]; o-xylene [PMID 20359517]; oxidonitrogen(1+) [PMID 12393473]; ozone [PMID 35430440]; panobinostat [PMID 26272509, 27188386]; paracetamol [PMID 21420995, 22230336, 29067470]; perfluorooctanoic acid [PMID 25868421, 26879310]; phenylmercury acetate [PMID 26272509, 27188386]; pioglitazone [PMID 29734669]; progesterone [PMID 18037150, 19690047]; reactive oxygen species [PMID 19697239]; sodium arsenite [PMID 12760830, 22714537, 28229933, 29319823]; tamibarotene [PMID 15498508]; tert-butyl hydroperoxide [PMID 15336504]; tetracycline [PMID 10903871].
PRNP is affected by toluene [PMID 20359517]; trichloroethene [PMID 20359517]; trichostatin A [PMID 24935251, 26272509, 27188386]; tunicamycin [PMID 22378314]; urethane [PMID 28818685]; valproic acid [PMID 19101580, 23179753, 23527032, 24383497, 24935251, 26272509 and 2 more]; zinc oxide [PMID 19755143].
PRNP is in a complex with G3BP1; RORA.